Pathway figure: Illustration of the flavonol biosynthetic pathway
Paper: A high-throughput fluorescence-based microplate reader assay to quantify total flavonol levels in plant tissues. Hana Daryanavard, et al. Plant Methods. 2026;22(NA). PMC13081301, F1

Caption: Illustration of the flavonol biosynthetic pathway. Flavonols and their chemical structure are highlighted in the yellow box. CHS, chalcone synthase; CHI, chalcone isomerase; F3H, flavanone 3-hydroxylase; F3’H, flavonoid 3’-hydroxylase; F3’5’H, flavonoid 3’5’-hydroxylase; FLS, flavonol synthase
